Signed pathway graph from Reactome. Organism: Homo sapiens.

- SLC6A3 activates or gives rise to (+) Dopamine
- Dopamine activates or gives rise to (+) Na+; Dopamine
- Na+ activates or gives rise to (+) Na+; Dopamine

Genes (1): SLC6A3

Pathway: Dopamine clearance from the synaptic cleft